Organism: Homo sapiens
Category: Metabolic

Proteins
Cytochrome P450 1A2 (CYP1A2, P05177); Cytochrome P450 3A4 (CYP3A4, P08684)

Compounds and other labels in the diagram
Granisetron; Liver

Summary
Metabolites of Granisetron are predicted with biotransformer.

References
PMID 35536252, PMID 2575218, PMID 3755823, PMID 3462722, PMID 11181494, PMID 3460094, PMID 3267210

Pathway: Granisetron Predicted Metabolism Pathway (SMP0174841)